EC 1.7.1.11: 4-(dimethylamino)phenylazoxybenzene reductase

Reaction catalysed:
- 4-(dimethylamino)azobenzene + NADP(+) + H2O = 4-(dimethylamino)phenylazoxybenzene + NADPH + H(+)
Other names: dimethylaminoazobenzene N-oxide reductase; N,N-dimethyl-p-aminoazobenzene oxide reductase; NADPH:4-(dimethylamino)phenylazoxybenzene oxidoreductase; NADPH-dependent DMAB N-oxide reductase
Comments:
- Formerly EC 1.6.6.12.
Class: Oxidoreductases (EC 1.-.-.-) > Acting on other nitrogenous compounds as donors (EC 1.7.-.-) > With NAD(+) or NADP(+) as acceptor (EC 1.7.1.-)
Rhea reactions: 4-(dimethylamino)azobenzene + NADP(+) + H2O = 4-(dimethylamino)phenylazoxybenzene + NADPH + H(+) (RHEA:19789)
